Curated chemical-gene interactions, Comparative Toxicogenomics Database
Organism: Rattus norvegicus

The compound results in increased expression of mRNA:
- Slc16a2, Sod2, Tpo (PMID 34409734)
- Muc6 (PMID 17275683)

The compound results in decreased activity of protein:
- G6pd, Ldhc (PMID 19922758)
- Cat (PMID 24740966)

The compound affects the expression of mRNA:
- Duox2, Slc26a4 (PMID 34409734)

The compound results in decreased expression of mRNA:
- Tg (PMID 34409734)

Interactions in context:
- the compound inhibits the reaction [Diclofenac results in increased activity of MPO protein] (PMID 17275683)
- the compound inhibits the reaction [Diclofenac results in increased expression of NOS2 mRNA] (PMID 17275683)

Effects on cell and tissue processes:
- the compound results in increased hydrogen peroxide biosynthetic process, in Testis (PMID 19922758)
- the compound results in increased mucus secretion, in Gastric Mucosa (PMID 17275683)
- the compound results in increased negative regulation of flagellated sperm motility, in Testis (PMID 19922758)
- the compound results in increased positive regulation of apoptotic process, in Liver (PMID 10920863)
- the compound results in increased positive regulation of lymphocyte migration, in Thyroid Gland (PMID 34409734)
- the compound results in increased positive regulation of nitric oxide biosynthetic process, in Gastric Mucosa (PMID 17275683)
- the compound results in increased positive regulation of organ growth, in Thyroid Gland (PMID 34409734)
- the compound results in increased positive regulation of platelet formation, in Blood (PMID 34409734)
- the compound affects regulation of blood pressure, in Blood (PMID 20876122)
- the compound affects regulation of hemoglobin biosynthetic process, in Blood (PMID 24740966)

Compound: sodium nitrate (MeSH C031618)
